Pathway figure: DNA repair, recombination, and damage signaling
Paper: DNA repair, recombination, and damage signaling. Anton Gartner, et al. Genetics. 2022 Feb;220(2):iyab178. PMC9097270, F6
Candidate Homo sapiens genes, from OCR of the figure and alias matching: PRMT5, BCL2, APAF1, NEDD8, GEN1, RAD51, MSH4
Candidate Mus musculus genes, from OCR of the figure and alias matching: Prmt5, Bcl2, Apaf1, Nedd8, Gen1, Rad51, Msh4

Caption: DNA damage-induced apoptosis. Proteins and pathways involved in DNA damage-induced apoptosis induction are indicated. A core, conserved CEP-1/p53 dependent germ cell apoptosis pathway is activated by the DNA damage checkpoint and leads to the transcriptional induction of egl-1 and ced-13 genes needed for CED-9 inactivation, and the activation of the core apoptosis pathway composed of CED-4 and CED-3. Multiple pathways as positive or negative regulators of apoptosis function in parallel to CEP-1.
